OptFlux repository model iAP358: Sterol biosynthesis
Organism: an organism that the file does not name
11 reactions.

reaction | equation | compartment | EC | gene rule | PMID
mvaA_1: mvaA | (S)-3-hydroxy-3-methylglutaryl-CoA + 2 H(+) + 2 NADPH -> CoA + (R)-mevalonate + 2 NADP(+) | cytoplasm | - | - | -
yeaG_1: yeaG | ATP + (R)-mevalonate -> ADP + (R)-5-phosphomevalonate | cytoplasm | - | - | -
yebA_1: yebA | ATP + (R)-5-phosphomevalonate -> ADP + (R)-5-diphosphomevalonate | cytoplasm | - | - | -
yeaH_1: yeaH | ATP + (R)-5-diphosphomevalonate -> CO2 + ADP + isopentenyl diphosphate + phosphate | cytoplasm | - | - | -
yebB_1: yebB | isopentenyl diphosphate <-> dimethylallyl diphosphate | cytoplasm | - | - | -
ispA_1: ispA | dimethylallyl diphosphate + isopentenyl diphosphate -> geranyl diphosphate + diphosphate | cytoplasm | - | - | -
ispA_2: ispA | geranyl diphosphate + isopentenyl diphosphate -> trans,trans-farnesyl diphosphate + diphosphate | cytoplasm | - | - | -
ispB_1: ispB | trans,trans-farnesyl diphosphate + 4 isopentenyl diphosphate -> trans-heptaprenyl diphosphate + 4 diphosphate | cytoplasm | - | - | -
preA_1: preA | trans,trans-farnesyl diphosphate + 4 isopentenyl diphosphate -> trans-heptaprenyl diphosphate + 4 diphosphate | cytoplasm | - | - | -
uppS_1: uppS | trans,trans-farnesyl diphosphate + 8 isopentenyl diphosphate -> undecaprenyl diphosphate + 8 diphosphate | cytoplasm | - | - | -
hmcM_1: hmcM | CoA + (S)-3-hydroxy-3-methylglutaryl-CoA <-> acetyl-CoA + acetoacetyl-CoA + H2O | cytoplasm | - | - | -